Organism: Homo sapiens
EC: 1.14.14.1
Location: Peripheral membrane protein; Peripheral membrane protein; Endoplasmic reticulum membrane; Microsome membrane
General function: Involved in monooxygenase activity
Specific function: Exhibits a coumarin 7-hydroxylase activity. Active in the metabolic activation of hexamethylphosphoramide, N,N-dimethylaniline, 2'-methoxyacetophenone, N-nitrosomethylphenylamine, and the tobacco-specific carcinogen, 4-(methylnitrosamino)-1-(3-pyridyl)-1-butanone. Possesses phenacetin O-deethylation activity.
Domains: p450 (PF00067)

Reactions
RH+reduced flavoprotein + Oxygen = ROH+oxidized flavoprotein + Water (experimental data)

Associated metabolites
Heme; Coumarin; Androstenedione; Formic acid; Estrone; Estradiol; NADP; NADPH; Testosterone (PMID 19934256); Linoleic acid; Arachidonic acid; Parathion; Oxygen; Formaldehyde; Caffeine; all-trans-Retinoic acid; Paraxanthine; Valproic acid; Water; 5,6-Epoxy-8,11,14-eicosatrienoic acid; 8,9-Epoxyeicosatrienoic acid; Testosterone sulfate; Hydrogen sulfide; 19-Hydroxyandrost-4-ene-3,17-dione; 7a-Hydroxytestosterone; 19-Oxotestosterone; 6-Hydroxymelatonin; 15(S)-HPETE; 14,15-Epoxy-5,8,11-eicosatrienoic acid; 11,12-Epoxyeicosatrienoic acid; 16(R)-HETE; 11,12,15-THETA; 11H-14,15-EETA; 11,14,15-THETA; 9,10-Epoxyoctadecenoic acid; 12,13-EpOME; Codeine; Citalopram; 15H-11,12-EETA; 19-Oxoandrost-4-ene-3,17-dione; 19-Hydroxytestosterone; 19(S)-HETE; Nicotine (PMID 19934256); Methoxsalen (PMID 19934256); Hexamethylphosphoramide; Phenacetin

Pathways
Caffeine metabolism (map00232); Chemical carcinogenesis - DNA adducts (map05204); Drug metabolism - cytochrome P450 (map00982); Drug metabolism - other enzymes (map00983); Metabolism of xenobiotics by cytochrome P450 (map00980); Retinol Metabolism (SMP00074); Retinol metabolism (map00830); Vitamin A Deficiency (SMP00336)

Gene Ontology
Biological process: xenobiotic metabolic process; small molecule metabolic process
Cellular component: endoplasmic reticulum membrane
Function: catalytic activity; transition metal ion binding; oxidoreductase activity; electron carrier activity; iron ion binding; monooxygenase activity; heme binding; binding; oxidoreductase activity, acting on paired donors, with incorporation or reduction of molecular oxygen, reduced flavin or flavoprotein as one donor, and incorporation of one atom of oxygen; metal ion binding; cation binding; ion binding
Molecular function: electron carrier activity; iron ion binding; aromatase activity; heme binding
Process: oxidation reduction; metabolic process

References
PMID 12721789, PMID 7668294, PMID 11016631, PMID 15063809, PMID 18779312, PMID 17540336, PMID 17428784, PMID 12130698, PMID 15618722

Protein: Cytochrome P450 2A13 (gene CYP2A13, UniProt Q16696, HMDBP01556, locus 19q13.2); also called CYPIIA13